chrm2a (ZFIN:ZDB-GENE-030314-1)
GO-CAM causal activity model. Organism: Danio rerio.

Annotated activities:
- chrm2a acts causally upstream of or within negative regulation of heart rate [PMID 19515979]